Relations of Homo sapiens IDO2 in Comparative Toxicogenomics Database, through Pathway Commons

IDO2 is affected by 2,3,7,8-tetrachlorodibenzodioxine [PMID 18694728, 20350561, 21097750, 23798565, 23999131, 27783115]; Indeno[1,2,3-cd]pyrene [PMID 35687267]; N(alpha)-methyl-L-tryptophan [PMID 31054353]; S-(1,2-dichlorovinyl)-L-cysteine [PMID 35811015]; Salinomycin [PMID 32822738]; benzo[a]pyrene [PMID 27901495, 30157460]; lipopolysaccharide [PMID 21131560, 27783115, 35811015]; permethrin [PMID 37047231]; poly(I:C) [PMID 27783115]; valproic acid [PMID 29154799].